Reaction: CO2 (MNXM13) + 3,4-dihydroxyphenylacetaldehyde (MNXM1401) + NH4(+) (MNXM729302) + H2O2 (MNXM732620) = H(+) (MNXM1) + L-dopa (MNXM279) + O2 (MNXM735438) + H2O (WATER)
Mass and charge balanced.
Compounds:
- CO2 (MNXM13; chebi:16526), CO2, charge 0, SMILES O=C=O
- 3,4-dihydroxyphenylacetaldehyde (MNXM1401; chebi:27978), C8H8O3, charge 0, SMILES O=CCC1=CC=C(O)C(O)=C1
- NH4(+) (MNXM729302; chebi:28938), H4N, charge 1, SMILES [H][N+]([H])([H])[H]
- H2O2 (MNXM732620; chebi:16240), H2O2, charge 0, SMILES [H]OO[H]
- H(+) (MNXM1; mnx:PROTON), H, charge 1, SMILES [H+]
- L-dopa (MNXM279; chebi:57504), C9H11NO4, charge 0, SMILES [NH3+][C@@H](CC1=CC=C(O)C(O)=C1)C(=O)[O-]
- O2 (MNXM735438; chebi:15379), O2, charge 0, SMILES O=O
- H2O (WATER; mnx:WATER), H2O, charge 0, SMILES [H]O[H]

The same reaction in each source database:
- KEGG: 3,4-Dihydroxy-L-phenylalanine + Oxygen + H2O <=> 3,4-Dihydroxyphenylacetaldehyde + CO2 + Ammonia + Hydrogen peroxide
- MetaCyc: L-dopa + dioxygen + H2O => 3,4-dihydroxyphenylacetaldehyde + CO2 + ammonia + hydrogen peroxide
- Rhea: L-dopa + O2 + H2O + H(+) = 3,4-dihydroxyphenylacetaldehyde + H2O2 + NH4(+) + CO2
- ModelSEED: H2O + O2 + H+ + L-Dopa = CO2 + NH3 + H2O2 + Protocatechuatealdehyde

Names: L-dopa carboxy-lyase (oxidative-deaminating); 3,4-dihydroxyphenylacetaldehyde synthase
EC numbers: 4.1.1.107 (3,4-dihydroxyphenylacetaldehyde synthase)
Source identifiers: KEGG R11916, MetaCyc RXN-19275, Rhea 55524, ModelSEED rxn41184
MetaNetX MNXR170522
